Relations of Homo sapiens RPL13A in Comparative Toxicogenomics Database, through Pathway Commons
Pathway Commons computed the links between genes from records about chemicals. Many just mean that two genes share a chemical or a treatment in the cited papers.

RPL13A has its expression controlled by INS [PMID 28628672]; NOG [PMID 27188386].
RPL13A has its state changed by CXCL8 [PMID 25435355, 28238931]; HSPA1A [PMID 25435355, 31730894].
RPL13A is affected by 17beta-estradiol [PMID 11179685, 23094148, 31614463]; 2,3,7,8-tetrachlorodibenzodioxine [PMID 11179685]; 3,3'-diindolylmethane [PMID 11179685]; 3-isobutyl-1-methyl-7H-xanthine [PMID 28628672]; 4,4'-sulfonyldiphenol [PMID 28628672, 34186270]; Bisphenol B [PMID 34186270]; CD437 [PMID 12958071]; N(alpha)-methyl-L-tryptophan [PMID 31054353]; azoxystrobin [PMID 33512557]; benzo[a]pyrene [PMID 25435355]; benzo[e]pyrene [PMID 30157460]; bisphenol A [PMID 18214933, 21786754, 28628672, 29275510, 30903817, 34186270]; bisphenol F [PMID 28628672, 34186270]; cannabidiol [PMID 34122009]; carbonyl cyanide p-trifluoromethoxyphenylhydrazone [PMID 16039398]; chloropicrin [PMID 26352163]; crocidolite asbestos [PMID 29523930]; dexamethasone [PMID 28628672]; dorsomorphin [PMID 27188386]; ethanol [PMID 28069986, 28986285]; hydrogen peroxide [PMID 12419474]; indometacin [PMID 28628672]; ivermectin [PMID 32959892]; lead(0) [PMID 28903495]; methapyrilene [PMID 30157460].
RPL13A is affected by methylarsonous acid [PMID 23876855]; phenylmercury acetate [PMID 26272509, 27188386]; picoxystrobin [PMID 33512557]; ribonucleotide; rotenone [PMID 33512557]; sodium arsenite [PMID 30528433]; temozolomide [PMID 31758290]; tert-butyl hydroperoxide [PMID 12419474]; troglitazone [PMID 19631733]; tunicamycin [PMID 29453283]; valproic acid [PMID 28001369, 29154799].